Organism: Pelagibacterium halotolerans (strain DSM 22347 / JCM 15775 / CGMCC 1.7692 / B2)

Sub-pathway: O-succinyl-L-homoserine from L-homoserine
Step 1 of 1: Homoserine O-succinyltransferase, gene metAS (KKY_1885), UniProt G4RES5, EC 2.3.1.46
  L-homoserine + succinyl-CoA = O-succinyl-L-homoserine + CoA [RHEA:22008] PMID:28581482
  Location: Cytoplasm
  Function: Transfers a succinyl group from succinyl-CoA to L-homoserine, forming succinyl-L-homoserine.
  Evidence for the pathway: by sequence model

Pathway: L-methionine biosynthesis via de novo pathway (amino-acid biosynthesis) in Pelagibacterium halotolerans (strain DSM 22347 / JCM 15775 / CGMCC 1.7692 / B2).
